xylan biosynthesis

Organisms with evidence: Arabidopsis thaliana, Phaseolus vulgaris, Pisum sativum, Triticum aestivum
Source: PlantCyc 17.0

Identifier: PWY-5800
Pathway class: Secondary Cell Wall
Linked pathways: UDP-α-D-xylose -> UDP-α-D-xylose biosynthesis
Expected taxonomic range: Viridiplantae
References: PMID 17379696, 11469588

Summary:
Xylans are a major group of hemicellulose present in the plant cell wall especially in the secondary cell wall and considered to be the second most abundant biopolymer in the plant kingdom. They consist of an β-(1- 4) linked D-xylosyl back bone partially substituted on C2 or C3 position with α- linked L-arabinose or acetyl esters or 4-O-methyl D-glucuronate or D-glucuronate. The ratio and type of substitution vary from plant to plant and even between cell types with in the same plant. While the primary cell walls of dicot plants have α-D-glucuronate (GlcA) and/or 4-O-methyl-α-D-glucuronate (4-O-Me-GlcA) residues as at O-2 of one out of every 6 to 12 xylosyl residue, the xylans in primary walls of grasses have abundant α-L-arabinofuranosyl side chains attached through (1-3) and (1-2) linkages and have only a small amount of glucuronosyl side chains[PMID 11469588].

Steps:
1. UDP-α-D-xylose + a (1→4)-β-D-xylan => UDP + a (1→4)-β-D-xylan (EC 2.4.2.24)
   enzyme: xylosyltransferase [Phaseolus vulgaris], gene not recorded. Note: Xylosyl transferase is responsible for the biosynthesis of xylan backbones of heteroxylans using UDP-xylose as the donar substrate. The enzyme is localized in golgi apparatus.
   enzyme: xylosyltransferase [Arabidopsis thaliana], encoded by AT2G37090, AT4G36890
   enzyme: xylosyltransferase [Triticum aestivum], gene not recorded
2. UDP-α-D-glucuronate + a (1→4)-β-D-xylan => a glucuronoxylan + UDP (EC 2.4.1)
   enzyme: glucuronoxylan glucuronyltransferase [Pisum sativum], gene not recorded. Note: This enzyme catalyzes the addition of glucuronate moiety to the xylan back bone during glucuronoxylan biosynthesis.
3. UDP-β-L-arabinopyranose + a (1→4)-β-D-xylan => an arabinoxylan + UDP (EC 2.4.2)
   enzyme: arabinoxylan arabinosyltransferase [Triticum aestivum], gene not recorded. Note: Arabinoxylan arabinosyltransferase catalyzes the addition of arabinose moiety to the xylan beckbone using UDP-arabonose as the donar substrate during arabinoxylan biosynthesis. This enzyme is localized in the golgi apparatus
   follows step 1

Genes (2): AT2G37090, AT4G36890
